Possible roles of Mgs1 and WRNIP1 in DNA transaction
The role of WRNIP1 in genome maintenance. Akari Yoshimura, et al. Cell Cycle. 2017;16(6):515-521. PMC5384577, F2

Possible roles of Mgs1 and WRNIP1 in DNA transaction. A. Role of Mgs1. PCNA plays the important role in regulating the DNA damage tolerance pathway via its modification with ubiquitin and SUMO in yeast. SUMOylated PCNA interacts with Srs2 helicase, which prevents homologous recombination by disrupting DNA-Rad51 filaments. The 2 types of ubiquitylated PCNA (monoubiquitylated PCNA and polyubiquitylated PCNA) channels the lesion bypass to translesion synthesis and template switch, respectively. Mgs1 induces polymerase switch from Polδ to Polη during TLS. Mgs1 may also act in the template switch. *This pathway is essential when the RAD6 pathway and homologous recombination are disabled. B. Role of WRNIP1. WRNIP1 stabilizes RAD51 nucleofilaments formed by BRCA2, by counteracting FBH1 and protects replication forks from nucleolytic degradation by MRE11. WRNIP1 induces polymerase switch from Polδ to Polη during TLS. WRNIP1 links ubiquitylated PCNA with ATMIN/ATM to activate ATM signaling in response to replication stress.

Automatic matches of the figure's words to Homo sapiens gene names (unchecked): RAD51, RAD52, SRS2, POLN, RAD18, PCNA, FBH1, MRE11, WRNIP1, BRCA2, ATM, ATMIN
